Complex: HDAC10-MMP2 complex
Species: Homo sapiens
Database: CORUM
Description: HDAC10 suppresses cervical cancer metastasis through inhibition of matrix metalloproteinase (MMP) 2 and 9 expression. HDAC10 binds to MMP2 and -9 promoter regions, reduces the histone acetylation level, and inhibits the binding of RNA polymerase II to these regions.(PMID: 23897811).
Functions: negative regulation of transcription by RNA polymerase II; histone deacetylase activity; regulation of gene expression; histone deacetylase binding
Disease: The expression level of HDAC10 was significantly lower in patients exhibiting lymph node metastasis compared with that in patients lacking lymph node metastasis in human cervical squamous cell carcinoma (PMID: 23897811).
Cell line: HeLa-S3 cells, HEK293T cells
Purification: coimmunoprecipitation; western blot
Reference: PMID 23897811

Subunits (2):
- MMP2 (matrix metallopeptidase 2): 72 kDa type IV collagenase
- HDAC10 (histone deacetylase 10): Polyamine deacetylase HDAC10
